C19orf44
Organism: Homo sapiens
Identifier: Q9H6X5
Protein name: Uncharacterized protein C19orf44

Regulation collected from pathway and interaction resources:
Binding partners, no direction known: HPCAL1 [HuRI, IntAct; PMID 32296183]

Intercellular roles and location: intracellular